Type: protein
Organism: Homo sapiens

Targets:
1. [this protein] up-regulates the quantity of ADP(3-) (small molecule) by chemical modification. PMID 27239701
2. [this protein] up-regulates the quantity of cytidine 5'-monophosphate(2-) (small molecule) by chemical modification. PMID 27239701, PMID 11306702
3. [this protein] up-regulates the quantity of uridine 5'-monophosphate(2-) (small molecule) by chemical modification. PMID 11306702, PMID 27239701
4. [this protein] down-regulates the quantity of ATP(4-) (small molecule) by chemical modification. PMID 27239701
5. [this protein] down-regulates the quantity of cytidine (small molecule) by chemical modification. PMID 27239701
6. [this protein] down-regulates the quantity of uridine (small molecule) by chemical modification. PMID 27239701

Regulator: UCK2
Identifier: Q9BZX2
Protein name: Uridine-cytidine kinase 2